Pathway figure: HIV infection induces intestinal mucosal barrier damage and immune cell dysfunction, which aggravates the inflammatory response
Paper: Intestinal Microbiota Dysbiosis Promotes Mucosal Barrier Damage and Immune Injury in HIV-Infected Patients. Zhaoyi Pan, et al. Can J Infect Dis Med Microbiol. 2023;2023(NA). PMC10625490, F2
Automatic matches of the figure's words to Homo sapiens gene names (unchecked): TLR4, TNF, IFNG

Caption: HIV infection induces intestinal mucosal barrier damage and immune cell dysfunction, which aggravates the inflammatory response. HIV infection induces damage to the intestinal mucosal barrier and causes microbial translocation. LPS of the translocated bacteria promotes the survival of neutrophils and the activation of pro-inflammatory macrophages and DCs by activating NF-κB through the TLR4 signaling pathway. Activated macrophages increase the survival of mucosal neutrophils and inhibit the function of NK cells by expressing IL-1β, TNF-α, and TGFβ. Activated DCs interact with T cells through CD40/CD40L and secrete cytokines, such as IL-23, IL-1β, and IL-10, to further promote the activation of T cells and aggravate the inflammatory response. Δ42PD1+ Vδ2 cells homing to the gut results in small intestinal inflammatory damage by activating the TLR4 signal pathway. The frequencies of Vδ1+ cells producing IFNγ, TNF-α, and MIP-1β were significantly increased in HIV-infected patients.
